glycerol degradation
Source: HumanCyc, through Pathway Commons. Organism: Homo sapiens.
Pathway Commons derived these pairs by rule from the database's reactions. Any PMIDs belong to those reactions, and may not test the pair.

Network:
glycerol is consumed under control of GK2 [PMID 7987308, 15845384]; GK3 [PMID 15845384]; GK5; GK [PMID 7987308, 9719371, 15845384].
glycerol is used to produce sn-glycerol 3-phosphate(2-) [PMID 7987308, 15845384].
sn-glycerol 3-phosphate(2-) is used to produce glycerone phosphate(2-) [PMID 7772607, 7821823, 8163052, 8687421, 11385633, 17045662].
GK controls production of sn-glycerol 3-phosphate(2-) [PMID 7987308, 9719371, 15845384].
GK2 controls production of sn-glycerol 3-phosphate(2-) [PMID 7987308, 15845384].
GK3 controls production of sn-glycerol 3-phosphate(2-) [PMID 15845384].
GK5 controls production of sn-glycerol 3-phosphate(2-).

Genes (4): GK, GK2, GK3, GK5
Small molecules (3): glycerol; glycerone phosphate(2-); sn-glycerol 3-phosphate(2-)